Caption: TRAIL-induced apoptosis signaling pathway. TRAIL initiates apoptosis through binding to DR4 and/or DR5. TRAIL binding induces receptor trimerization to promote the assembly of DISC (composed of FADD and procaspases 8/10) to induce self-cleavage and thus activation of caspases 8/10, which in turn trigger downstream caspase cascade to execute apoptosis program. In certain cell types, activated caspase 8 cleaves BID to generate truncated BID (tBID), which in turn triggers the mitochondrial apoptosis pathway. c-FLIP competes with procaspase 8 for recruitment to DISC, thereby suppressing activation of procaspase 8 and thus dampening TRAIL-initiated apoptosis stimuli. Antiapoptotic BCL-2 family members BCL-2, BCL-xL, and MCL-1 suppress the activation of the mitochondrial apoptosis pathway to blunt TRAIL-induced apoptosis. IAP proteins survivin and XIAP induce TRAIL resistance via the blockade of the activity of executioner caspases.
Paper: A promising “TRAIL” of tanshinones for cancer therapy. Tsing-Fen Ho, et al. Biomedicine (Taipei). 2015 Dec;5(4):23. PMC4664605, F4
Pathway figure: TRAIL-induced apoptosis signaling pathway
